Glycerolipid metabolism in Mus musculus (Mouse)

Class: Glycerolipid metabolism

Member: 1-acylglycerol-3-phosphate O-acyltransferase Pnpla3, gene Pnpla3, UniProt Q91WW7, EC 2.3.1.51, 3.1.1.4, 3.1.1.3
  a 1-acyl-sn-glycero-3-phosphate + an acyl-CoA = a 1,2-diacyl-sn-glycero-3-phosphate + CoA [RHEA:19709] PMID:22560221
  a triacylglycerol + H2O = a diacylglycerol + a fatty acid + H(+) [RHEA:12044] PMID:22560221
  a 1-acylglycerol + a 1,3-diacylglycerol = a triacylglycerol + glycerol [RHEA:44440]
  a 1-acylglycerol + a 1,2-diacylglycerol = a triacylglycerol + glycerol [RHEA:44436]
  2 a 1-acylglycerol = a 1,2-diacylglycerol + glycerol [RHEA:44432]
  1-(9Z-octadecenoyl)-sn-glycero-3-phosphate + (9Z)-octadecenoyl-CoA => 1,2-di-(9Z-octadecenoyl)-sn-glycero-3-phosphate + CoA [RHEA:37131] PMID:22560221
  1-(9Z-octadecenoyl)-sn-glycero-3-phosphate + hexadecanoyl-CoA => 1-(9Z)-octadecenoyl-2-hexadecanoyl-sn-glycero-3-phosphate + CoA [RHEA:37143] PMID:22560221
  1-(9Z-octadecenoyl)-sn-glycero-3-phosphate + (9Z,12Z)-octadecadienoyl-CoA => 1-(9Z)-octadecenoyl-2-(9Z,12Z)-octadecadienoyl-sn-glycero-3-phosphate + CoA [RHEA:37159] PMID:22560221
  1-(9Z-octadecenoyl)-sn-glycero-3-phosphate + (5Z,8Z,11Z,14Z)-eicosatetraenoyl-CoA => 1-(9Z)-octadecenoyl-2-(5Z,8Z,11Z,14Z)-eicosatetraenoyl-sn-glycero-3-phosphate + CoA [RHEA:37443] PMID:22560221
  2 1-(9Z-octadecenoyl)-glycerol => 1,2-di-(9Z-octadecenoyl)-glycerol + glycerol [RHEA:38323]
  1-(9Z-octadecenoyl)-glycerol + 1,2-di-(9Z-octadecenoyl)-glycerol => 1,2,3-tri-(9Z-octadecenoyl)-glycerol + glycerol [RHEA:38327]
  1-(9Z-octadecenoyl)-glycerol + 1,3-di-(9Z-octadecenoyl)-glycerol => 1,2,3-tri-(9Z-octadecenoyl)-glycerol + glycerol [RHEA:38331]
  1,2,3-tri-(9Z-octadecenoyl)-glycerol + H2O => 1,3-di-(9Z-octadecenoyl)-glycerol + (9Z)-octadecenoate + H(+) [RHEA:38387]
  a 1,2-diacyl-sn-glycero-3-phosphocholine + H2O => a 1-acyl-sn-glycero-3-phosphocholine + a fatty acid + H(+) [RHEA:15801]
  Location: Membrane; Single-pass membrane protein. Lipid droplet
  Function: Specifically catalyzes coenzyme A (CoA)-dependent acylation of 1-acyl-sn-glycerol 3-phosphate (2-lysophosphatidic acid/LPA) to generate phosphatidic acid (PA), an important metabolic intermediate and precursor for both triglycerides and glycerophospholipids. Does not esterify other lysophospholipids. Acyl donors are long chain (at least C16) fatty acyl-CoAs: arachidonoyl-CoA, linoleoyl-CoA, oleoyl-CoA and at a lesser extent palmitoyl-CoA (PubMed:22560221). Additionally possesses low triacylglycerol lipase and CoA-independent acylglycerol transacylase activities and thus may play a role in acyl-chain remodeling of triglycerides (By similarity). In vitro may express hydrolytic activity against glycerolipids triacylglycerol, diacylglycerol and monoacylglycerol, with a strong preference for oleic acid as the acyl moiety (By similarity). However, the triacylglycerol hydrolase activity is controversial and may be very low (PubMed:22560221). Possesses phospholipase A2 activity (By similarity).
  Evidence for the pathway: experimental (PMID:22560221)
